Dimethylallyl diphosphate biosynthesis in Brucella suis biovar 1 (strain 1330)

Class: Isoprenoid biosynthesis

Sub-pathway: dimethylallyl diphosphate from (2E)-4-hydroxy-3-methylbutenyl diphosphate
Step 1 of 1: 4-hydroxy-3-methylbut-2-enyl diphosphate reductase, gene ispH (BR0475), UniProt Q8G257, EC 1.17.7.4
  isopentenyl diphosphate + 2 oxidized [2Fe-2S]-[ferredoxin] + H2O = (2E)-4-hydroxy-3-methylbut-2-enyl diphosphate + 2 reduced [2Fe-2S]-[ferredoxin] + 2 H(+) [RHEA:24488]
  dimethylallyl diphosphate + 2 oxidized [2Fe-2S]-[ferredoxin] + H2O = (2E)-4-hydroxy-3-methylbut-2-enyl diphosphate + 2 reduced [2Fe-2S]-[ferredoxin] + 2 H(+) [RHEA:24825]
  Cofactors: [4Fe-4S] cluster
  Function: Catalyzes the conversion of 1-hydroxy-2-methyl-2-(E)-butenyl 4-diphosphate (HMBPP) into a mixture of isopentenyl diphosphate (IPP) and dimethylallyl diphosphate (DMAPP). Acts in the terminal step of the DOXP/MEP pathway for isoprenoid precursor biosynthesis.
  Evidence for the pathway: by sequence model
